A KEGG ortholog group

Functional classification:
  KEGG Orthology (KO) > Brite Hierarchies > Protein families: genetic information processing > Transfer RNA biogenesis
  Enzymes > 3. Hydrolases > 3.1  Acting on ester bonds > 3.1.13  Exoribonucleases producing 5'-phosphomonoesters > 3.1.13.5  this ortholog
  Transfer RNA biogenesis > Prokaryotic type > 3'processing and CCA adding factors > 3'processing factors

The ortholog described above: ribonuclease D
KEGG ortholog K03684
Symbol: rnd
EC: 3.1.13.5

Genes in model organisms:
  Escherichia coli K-12 MG1655: rnd
  Mycobacterium tuberculosis H37Rv: Rv2681
  Pseudomonas aeruginosa PAO1: rnd
  Synechocystis sp. PCC 6803: rnd

Cross-references:
  COG: COG0349
  GO: 0033890

References:
  Zhang JR and Deutscher MP. Escherichia coli RNase D: sequencing of the rnd structural gene and purification of the overexpressed protein. Nucleic Acids Res 16:6265-78 (1988) PMID:3041371
  Cudny H et al. Escherichia coli RNase D. Catalytic properties and substrate specificity. J Biol Chem 256:5633-7 (1981) PMID:6263886
